COPA (coatomer protein complex, subunit alpha)
Signalling relations curated in SPIKE. Organism: Homo sapiens.

Upstream: ATM regulates (effect not stated) COPA by phosphorylation [Matsuoka 2007, PMID 17525332]
Interacts with: MTNR1B (Y2H) [PMID 17145710]; IKBKG (Y2H) [PMID 14743216, 17145710]; SLC25A11 (IP) [PMID 16169070]; COPE (IP) [PMID 16169070]; COPB1 (IP) [PMID 16713569]